Pathway: UMP biosynthesis via salvage pathway
Organism: Francisella tularensis subsp. novicida (strain ATCC 15482 / CCUG 33449 / U112)

Class: Pyrimidine metabolism

Sub-pathway: UMP from uracil
Step 1 of 1: Uracil phosphoribosyltransferase, gene upp (FTN_0628), UniProt A0Q5K6, EC 2.4.2.9
  UMP + diphosphate = 5-phospho-alpha-D-ribose 1-diphosphate + uracil [RHEA:13017]
  Cofactors: Mg(2+)
  Regulation: Allosterically activated by GTP.
  Function: Catalyzes the conversion of uracil and 5-phospho-alpha-D-ribose 1-diphosphate (PRPP) to UMP and diphosphate.
  Evidence for the pathway: by sequence model
